folate biosynthesis II
GO-CAM causal activity model. Organism: Saccharomyces cerevisiae S288C.
Gene products: ABZ1, ABZ2, DFR1, FOL1, FOL2, FOL3

Steps, upstream to downstream:
1. GTP cyclohydrolase I activity, enabled by FOL2 [automatically integrated combinatorial: GO_REF:0000123]
   water + GTP(4-) => hydron + formate + 7,8-dihydroneopterin 3'-triphosphate(4-) [GO_REF:0000123]
   occurs in: cytosol [GO_REF:0000123]
   part of: folic acid biosynthetic process [GO_REF:0000123]
   is causally upstream of step 5 (FOL1 2-amino-4-hydroxy-6-hydroxymethyldihydropteridine diphosphokinase activity) [automatically integrated combinatorial: GO_REF:0000123]

2. dihydroneopterin triphosphate pyrophosphohydrolase activity
   water + 7,8-dihydroneopterin 3'-triphosphate(4-) => hydron + diphosphoric acid + 7,8-dihydroneopterin 3'-phosphate(2-) [GO_REF:0000123]
   occurs in: cytosol [GO_REF:0000123]
   part of: folic acid biosynthetic process [GO_REF:0000123]

3. 
   water + 7,8-dihydroneopterin 3'-phosphate(2-) => 7,8-dihydroneopterin + hydrogenphosphate [GO_REF:0000123]
   occurs in: cytosol [GO_REF:0000123]
   part of: folic acid biosynthetic process [GO_REF:0000123]

4. dihydroneopterin aldolase activity, enabled by FOL1 [automatically integrated combinatorial: GO_REF:0000123]
   7,8-dihydroneopterin => glycolaldehyde + 2-amino-6-(hydroxymethyl)-7,8-dihydropteridin-4-one [GO_REF:0000123]
   occurs in: cytosol [GO_REF:0000123]
   part of: folic acid biosynthetic process [GO_REF:0000123]

5. 2-amino-4-hydroxy-6-hydroxymethyldihydropteridine diphosphokinase activity, enabled by FOL1 [automatically integrated combinatorial: GO_REF:0000123]
   ATP(4-) + 2-amino-6-(hydroxymethyl)-7,8-dihydropteridin-4-one => hydron + adenosine 5'-monophosphate(2-) + (7,8-dihydropterin-6-yl)methyl diphosphate [GO_REF:0000123]
   occurs in: cytosol [GO_REF:0000123]
   part of: folic acid biosynthetic process [GO_REF:0000123]

6. aminodeoxychorismate synthase activity, enabled by ABZ1 [automatically integrated combinatorial: GO_REF:0000123]
   chorismate(2-) + L-glutamine zwitterion => L-glutamate(1-) + 4-amino-4-deoxychorismate(1-) [GO_REF:0000123]
   occurs in: cytosol [GO_REF:0000123]
   part of: folic acid biosynthetic process [GO_REF:0000123]
   provides input for step 7 (ABZ2 4-amino-4-deoxychorismate lyase activity) [automatically integrated combinatorial: GO_REF:0000123]

7. 4-amino-4-deoxychorismate lyase activity, enabled by ABZ2 [automatically integrated combinatorial: GO_REF:0000123]
   4-amino-4-deoxychorismate(1-) => pyruvate + hydron + 4-aminobenzoate [GO_REF:0000123]
   occurs in: cytosol [GO_REF:0000123]
   part of: folic acid biosynthetic process [GO_REF:0000123]
   provides input for step 8 (FOL1 dihydropteroate synthase activity) [automatically integrated combinatorial: GO_REF:0000123]

8. dihydropteroate synthase activity, enabled by FOL1 [automatically integrated combinatorial: GO_REF:0000123]
   4-aminobenzoate + (7,8-dihydropterin-6-yl)methyl diphosphate => 7,8-dihydropteroate + diphosphoric acid [GO_REF:0000123]
   occurs in: cytosol [GO_REF:0000123]
   part of: folic acid biosynthetic process [GO_REF:0000123]
   provides input for step 9 (FOL3 dihydrofolate synthase activity) [automatically integrated combinatorial: GO_REF:0000123]

9. dihydrofolate synthase activity, enabled by FOL3 [automatically integrated combinatorial: GO_REF:0000123]
   7,8-dihydropteroate + L-glutamate(1-) + ATP(4-) => hydron + hydrogenphosphate + ADP(3-) + dihydrofolate(2-) [GO_REF:0000123]
   occurs in: cytosol [GO_REF:0000123]
   part of: folic acid biosynthetic process [GO_REF:0000123]
   is causally upstream of step 10 (DFR1 dihydrofolate reductase activity) [automatically integrated combinatorial: GO_REF:0000123]

10. dihydrofolate reductase activity, enabled by DFR1 [automatically integrated combinatorial: GO_REF:0000123]
   hydron + dihydrofolate(2-) + NADPH(4-) => NADP(3-) + chemical entity [GO_REF:0000123]
   occurs in: cytosol [GO_REF:0000123]
   part of: folic acid biosynthetic process [GO_REF:0000123]